tetrapyrrole biosynthesis

Organism: Saccharomyces cerevisiae S288C
Source: YeastPathways SGD 22.5

Identifier: PWY3O-50
Pathway class: Cofactor, Carrier, and Vitamin Biosynthesis
Part of: superpathway of heme and siroheme biosynthesis
Linked pathways: uroporphyrinogen-III -> heme b biosynthesis I (aerobic) -> siroheme biosynthesis
Evidence: experimental
References: PMID 14559249, 7035824, 2077690, 323256

Summary:
Tetrapyrroles, such as heme, siroheme, chlorophyll, and cobalamin (vitamin B12) function as cofactors in a variety of essential biological processes. Tetrapyrroles are comprised of four pyrrole rings linked together by single-carbon bridges in a linear or cyclic fashion. The cyclic tetrapyrroles heme and siroheme contain an iron-atom coordinated in their central cavity and function in respiration and sulfur assimilation, respectively. Saccharomyces cerevisiae synthesize heme and siroheme de novo via a common pathway up to the intermediate uroporphyrinogen III; oxidative decarboxylation of uroporphyrinogen III leads to the synthesis of heme while its methylation leads to siroheme synthesis.

The first committed precursor in the biosynthesis of tetrapyrroles is the 5-carbon compound 5-aminolevulinic acid (ALA) [PMID 2077690]. Animals, fungi, apicomplexan protozoa (such as the malaria parasite Plasmodium falciparum) and photosynthetic bacteria, synthesize ALA from succinyl CoA and glycine [PMID 2789025, 15144063], while higher plants and other bacteria (including Escherichia coli) synthesize ALA from glutamate [PMID 2789025, 2077690]. 

In Saccharomyces cerevisiae, HEM1 encodes for ALA synthase, the enzyme catalyzing the first committed step in the biosynthesis of tetrapyrroles [PMID 6381051]. Pyridoxal 5'-phosphate is an essential factor for Hem1p [PMID 6381051]. The second step, the condensation of ALA to form the pyrrole porphobilinogen, is catalyzed by ALA dehydratase (also known as porphobilinogen synthase; EC 4.2.1.24), a homo-octameric enzyme encoded by HEM2 [PMID 2204246]. Hem3p and Hem4p catalyze the third and fourth steps, respectively. HEM3 encodes for porphobilinogen deaminase (also known as hydroxymethylbilane synthase; EC 2.5.1.61), the enzyme catalyzing the condensation of four molecules of 4-porphobilinogen to form the linear tetrapyrrole hydroxymethylbilane [PMID 1508149], and HEM4 encodes for uroporphyrinogen III synthase (UROS; EC 4.2.1.75), the enzyme catalyzing the cyclization of hydroxymethylbilane and rearrangement of the fourth pyrrole to form the important intermediate uroporphyrinogen III [PMID 7597845]. In the absence of UROS, the linear tetrapyrrole hydroxymethylbilane undergoes non-enzymatic cyclization without rearrangement of the fourth pyrrole ring to form uroporphyrinogen I, which is not an intermediate in the synthesis of biological tetrapyrroles. Uroporphyrinogen III is a major branch point intermediate leading to biosynthesis of different tetrapyrrole-derived compounds, such as siroheme, heme, cobalamin (vitamin B12), and the methanogenic coenzyme F430 [PMID 2077690]. S. cerevisiae is not believed to synthesize cobalamin de novo [PMID 9003798, 10051442].

Steps:
1. H+ + glycine + succinyl-CoA => CO2 + coenzyme A + 5-aminolevulinate (EC 2.3.1.37; 5-AMINOLEVULINIC-ACID-SYNTHASE-RXN)
   enzyme: 5-aminolevulinate synthase, encoded by HEM1 (YDR232W)
2. 2 5-aminolevulinate => H+ + 2 H2O + porphobilinogen (EC 4.2.1.24; PORPHOBILSYNTH-RXN)
   enzyme: delta-aminolevulinate dehydratase, encoded by HEM2 (YGL040C)
3. H2O + 4 porphobilinogen => 4 ammonium + preuroporphyrinogen (EC 2.5.1.61; OHMETHYLBILANESYN-RXN)
   enzyme: porphobilinogen deaminase, encoded by HEM3 (YDL205C); evidence: PMID 1508149
4. preuroporphyrinogen => H2O + uroporphyrinogen-III (EC 4.2.1.75; UROGENIIISYN-RXN)
   enzyme: uroporphyrinogen III synthase, encoded by HEM4 (YOR278W)

Genes (4): HEM1, HEM2, HEM3, HEM4
